Ortholog: mediator of RNA polymerase II transcription subunit 1
KEGG ortholog K15144
Symbol: MED1

Pathways:
* Endocrine resistance (map01522)
* map04900 (map04900)
* Thyroid hormone signaling pathway (map04919)

Functional classification:
* KEGG Orthology (KO) > Brite Hierarchies > Protein families: genetic information processing > Transcription machinery
* Transcription machinery > Eukaryotic type > RNA polymerase II system > Mediator complex > Middle

Genes in model organisms:
* Homo sapiens (human): MED1
* Mus musculus (house mouse): Med1
* Drosophila melanogaster (fruit fly): MED1
* Rattus norvegicus (rat): Med1
* Danio rerio (zebrafish): med1l, med1

Cross-references:
* GO: 0030374 0042809 0046966

References:
* Ge K et al. Transcription coactivator TRAP220 is required for PPAR gamma 2-stimulated adipogenesis. Nature 417:563-7 (2002) doi:10.1038/417563a
* Drane P et al. Identification of RB18A, a 205 kDa new p53 regulatory protein which shares antigenic and functional properties with p53. Oncogene 15:3013-24 (1997) PMID:9444950
